Type: small molecule
Organism: Homo sapiens

Curated causal relations that act on it:
ACLY (ATP-citrate synthase) up-regulates the quantity of [this small molecule] by chemical modification.
  Evidence (PMID 19286649; Homo sapiens): ATP citrate lyase (ACL) is a cytosolic enzyme that catalyzes the synthesis of acetyl-CoA and oxaloacetate using citrate, CoA, and ATP as substrates and Mg(2+) as a necessary cofactor.

ADK (Adenosine kinase) up-regulates the quantity of [this small molecule] by chemical modification.
  Evidence (PMID 33961946; Homo sapiens): Adenosine kinase (ADK) is the key regulator of adenosine and catalyzes the metabolism of adenosine to 5′-adenosine monophosphate. The enzyme exists in two isoforms: a long isoform (ADK-long, ADK-L) and a short isoform (ADK-short, ADK-S).

DCK (Deoxycytidine kinase) up-regulates the quantity of [this small molecule] by chemical modification.
  Evidence (PMID 20637175; Homo sapiens): Human deoxycytidine kinase (dCK4; EC 2.7.1.74) catalyzes the phosphorylation of 2′-deoxycytidine (dCyd), 2′-deoxyadenosine and 2′-deoxyguanosine to their corresponding monophosphate forms, using ATP or UTP as phosphoryl donors. This reaction is the first and rate-limiting step of the deoxyribonucleoside salvage pathway, which provides deoxynucleoside triphosphates for DNA replication and repair as an alternative to de novo nucleotide synthesis

DGUOK (Deoxyguanosine kinase, mitochondrial) up-regulates the quantity of [this small molecule] by chemical modification.
  Evidence (PMID 17073823; Homo sapiens): DGUOK [dG (deoxyguanosine) kinase] is one of the two mitochondrial deoxynucleoside salvage pathway enzymes involved in precursor synthesis for mtDNA (mitochondrial DNA) replication. DGUOK is responsible for the initial rate-limiting phosphorylation of the purine deoxynucleosides, using a nucleoside triphosphate as phosphate donor.

Methylcrotonyl-CoA carboxylase complex (complex: MCCC2, MCCC1) up-regulates the activity of [this small molecule] by chemical modification.
  Evidence (PMID 17360195; Homo sapiens): The current study reports the use of baculovirus system to express functionally active human recombinant 3-methylcrotonyl-CoA carboxylase (MCCC), a heteromultimeric complex that is composed of alpha and beta subunits which are encoded by distinct genes. 3-Methylcrotonyl-CoA carboxylase (MCCC; EC 6.4.1.4)1 is a mitochondrial enzyme that catalyzes the conversion of 3-methylcrotonyl-CoA to 3-methylglutaconyl-CoA, a critical step for leucine and isovaleric acid catabolism in species including mammals, plants and bacteria

PI4K2B (Phosphatidylinositol 4-kinase type 2-beta) up-regulates the quantity of [this small molecule] by chemical modification.
  Evidence (PMID 10101268; Homo sapiens): The enzymes PtdIns 4-kinase (PI4K, for nomenclature see [3]) and PtdIns(4)P 5-kinase (PI4P5K) catalyse the phosphorylation of PtdIns at the D4 and consecutively at the D5 position.

PI4KA (Phosphatidylinositol 4-kinase alpha) up-regulates the quantity of [this small molecule] by chemical modification.
  Evidence (PMID 10101268; Homo sapiens): The enzymes PtdIns 4-kinase (PI4K, for nomenclature see [3]) and PtdIns(4)P 5-kinase (PI4P5K) catalyse the phosphorylation of PtdIns at the D4 and consecutively at the D5 position.

PIP5K1C (Phosphatidylinositol 4-phosphate 5-kinase type-1 gamma) up-regulates the quantity of [this small molecule] by chemical modification.
  Evidence (PMID 9367159; Homo sapiens): Phosphatidylinositol-4,5-bisphosphate (PtdIns-4,5-P2), a key molecule in the phosphoinositide signalling pathway, was thought to be synthesized exclusively by phosphorylation of PtdIns-4-P at the D-5 position of the inositol ring. The enzymes that produce PtdIns-4,5-P2 in vitro fall into two related subfamilies (type I and type II PtdInsP-5-OH kinases, or PIP(5)Ks) based on their enzymatic properties and sequence similarities

TK1 (Thymidine kinase, cytosolic) up-regulates the quantity of [this small molecule] by chemical modification.
  Evidence (PMID 17407781; Homo sapiens): The two dTTP biosynthetic routes are the de novo and the salvage pathways. Human thymidine kinase 1 (hTK1) catalyzes the first enzymatic step in the salvage pathway converting thymidine into thymidine monophosphate.

TK2 (Thymidine kinase 2, mitochondrial) up-regulates the quantity of [this small molecule] by chemical modification.
  Evidence (PMID 25215937; Homo sapiens): Thymidine kinase 2 (TK2, EC 27.1.21) catalyzes the transfer of the γ-phosphate group from ATP to the 5′-hydroxyl group of thymidine (dT), deoxycytidine (dC), or deoxyuridine (dU) to form their corresponding monophosphates.

UCK1 (Uridine-cytidine kinase 1) up-regulates the quantity of [this small molecule] by chemical modification.
  Evidence (PMID 27239701; Homo sapiens): Uridine-cytidine kinase (UCK) is a pyrimidine ribonucleoside kinase that catalyses the first step of the pyrimidine salvage pathway, the phosphorylation of uridine and cytidine to UMP and CMP, respectively.

UCK2 (Uridine-cytidine kinase 2) up-regulates the quantity of [this small molecule] by chemical modification.
  Evidence (PMID 27239701; Homo sapiens): Uridine-cytidine kinase (UCK) is a pyrimidine ribonucleoside kinase that catalyses the first step of the pyrimidine salvage pathway, the phosphorylation of uridine and cytidine to UMP and CMP, respectively.

UCKL1 (Uridine-cytidine kinase-like 1) up-regulates the quantity of [this small molecule] by chemical modification.
  Evidence (PMID 35583288; Homo sapiens): Uridine-cytidine kinase like-1 (UCKL-1) is a largely uncharacterized protein with high sequence similarity to other uridine-cytidine kinases (UCKs). UCKs play an important role in the pyrimidine salvage pathway, catalyzing the phosphorylation of uridine and cytidine to UMP and CMP, respectively.

ATP (small molecule) up-regulates the quantity of [this small molecule] as its precursor.
  Evidence (PMID 33961946; Homo sapiens): Adenosine kinase (ADK) is the key regulator of adenosine and catalyzes the metabolism of adenosine to 5′-adenosine monophosphate. The enzyme exists in two isoforms: a long isoform (ADK-long, ADK-L) and a short isoform (ADK-short, ADK-S).

ATP(4-) (small molecule) up-regulates the quantity of [this small molecule] as its precursor.
  Evidence (PMID 19286649; Homo sapiens): ATP citrate lyase (ACL) is a cytosolic enzyme that catalyzes the synthesis of acetyl-CoA and oxaloacetate using citrate, CoA, and ATP as substrates and Mg(2+) as a necessary cofactor.
  Evidence (PMID 10101268; Homo sapiens): The enzymes PtdIns 4-kinase (PI4K, for nomenclature see [3]) and PtdIns(4)P 5-kinase (PI4P5K) catalyse the phosphorylation of PtdIns at the D4 and consecutively at the D5 position.

adenosine (small molecule) up-regulates the quantity of [this small molecule] as its precursor.
  Evidence (PMID 33961946; Homo sapiens): Adenosine kinase (ADK) is the key regulator of adenosine and catalyzes the metabolism of adenosine to 5′-adenosine monophosphate. The enzyme exists in two isoforms: a long isoform (ADK-long, ADK-L) and a short isoform (ADK-short, ADK-S).

Regulated entity: ADP(3-)
Identifier: CHEBI:456216